Pathway: chorismate biosynthesis
Organism: Methanococcus maripaludis (strain C7 / ATCC BAA-1331)

Class: Metabolic intermediate biosynthesis

Member: 3-phosphoshikimate 1-carboxyvinyltransferase, gene aroA (MmarC7_0452), UniProt A6VGE5, EC 2.5.1.19
  3-phosphoshikimate + phosphoenolpyruvate => 5-O-(1-carboxyvinyl)-3-phosphoshikimate + phosphate [RHEA:21256]
  Location: Cytoplasm
  Evidence for the pathway: by sequence model

Sub-pathway: chorismate from D-erythrose 4-phosphate and phosphoenolpyruvate
Step 3 of 7: 3-dehydroquinate dehydratase, gene aroD (MmarC7_0639), UniProt A6VGY0, EC 4.2.1.10
  3-dehydroquinate = 3-dehydroshikimate + H2O [RHEA:21096]
  Evidence for the pathway: by sequence model
Step 4 of 7: Shikimate dehydrogenase (NADP(+)), gene aroE (MmarC7_0183), UniProt A6VFM7, EC 1.1.1.25
  shikimate + NADP(+) = 3-dehydroshikimate + NADPH + H(+) [RHEA:17737]
  Evidence for the pathway: by sequence model
Step 5 of 7: Shikimate kinase, gene aroK (MmarC7_1322), UniProt A6VIV9, EC 2.7.1.71
  shikimate + ATP = 3-phosphoshikimate + ADP + H(+) [RHEA:13121]
  Location: Cytoplasm
  Evidence for the pathway: by sequence model
Step 7 of 7: Chorismate synthase, gene aroC (MmarC7_0578), UniProt A6VGS0, EC 4.2.3.5
  5-O-(1-carboxyvinyl)-3-phosphoshikimate = chorismate + phosphate [RHEA:21020]
  Cofactors: FMNH2
  Evidence for the pathway: by sequence model
